Relations of Homo sapiens ZNF738 in Comparative Toxicogenomics Database, through Pathway Commons
This database curates links between chemicals and genes. Its gene-to-gene pairs are inferred by rule, often only because both genes are linked to the same chemical, so the cited papers may not show a direct effect.

ZNF738 has its expression controlled by INS [PMID 28628672]; NOG [PMID 27188386].
ZNF738 is affected by 3-isobutyl-1-methyl-7H-xanthine [PMID 28628672]; all-trans-retinoic acid [PMID 33167477]; benzo[a]pyrene [PMID 32234424]; bisphenol F [PMID 28628672]; chloropicrin [PMID 28476498]; crocidolite asbestos [PMID 29523930]; dexamethasone [PMID 28628672]; dorsomorphin [PMID 27188386]; doxorubicin [PMID 29803840]; indometacin [PMID 28628672]; methylmercury chloride [PMID 28001369]; potassium chromate [PMID 22714537]; sodium arsenite [PMID 34032870]; sunitinib [PMID 31533062]; valproic acid [PMID 23179753, 24935251, 25979313, 26272509, 27188386, 28001369].